# SahR regulon

Organism: Rhodospirillum centenum SW
Source: RegPrecise 3
Regulator type: Transcription factor
Regulation mode: repressor
Size: 3 genes in 2 operons
Method: comparative genomics reconstruction; positions are relative to the first gene's start codon

Regulated operons:
- sahR-metF. Site: TCATAAAGATATCTTTATGT at -133 (score 6.4). Genes: sahR (RC1_2051): Transcriptional regulator of methionine metabolism, ArsR family; metF (RC1_2050): 5,10-methylenetetrahydrofolate reductase (EC 1.5.1.20).
- ahcY. Site: ACATAAAGATATCTTTATGC at -163 (score 6.6). Genes: ahcY (RC1_2714): Adenosylhomocysteinase (EC 3.3.1.1).

Biological process: Methionine metabolism
Effector: S-adenosylhomocysteine
Regulator family: ArsR
Regulator locus tag: RC1_2051
Regulog: SahR - Rhodospirillales
